Protein: CASR (calcium sensing receptor)
Species: Homo sapiens
Database: PhosphoSitePlus regulatory sites
Protein type: GPCR, family 3; Membrane protein, integral; Membrane protein, multi-pass; Motility/polarity/chemotaxis; Receptor, GPCR
UniProt: P41180

Modified sites with a known effect (5):
- S875 phosphorylation: TIEEVRCsTAAHAFK | function: activity, inhibited | process: signaling pathway regulation | note: regulates Ca2+ sensitivity | PMID 31189667
- T888 phosphorylation: FKVAARAtLRRSNVS | function: activity, induced; molecular association, regulation; receptor desensitization, altered; activity, inhibited; phosphorylation | process: signaling pathway regulation | protein binding: G-alpha(q) (disrupted) | note: G-q signaling; regulates Ca2+ sensitivity | PMID 12356761; 12409307; 15212956; 17376781; 21135065; 24336654; 31189667; 36818436; 38326620; 9694886
- S895 phosphorylation: TLRRSNVsRKRSSSL | function: activity, induced | PMID 9694886
- S899 phosphorylation: SNVSRKRsSSLGGST | function: molecular association, regulation; intracellular localization | protein binding: 14-3-3 beta (induced); 14-3-3 beta (disrupted) | PMID 20798521; 26317416
- S915 phosphorylation: STPSSSIsSKSNSED | function: activity, induced | PMID 9694886
